Pathway figure: Immune Responses to HCV and Other Hepatitis Viruses
Paper: Immune Responses to HCV and Other Hepatitis Viruses. Su-Hyung Park, et al. Immunity. ;40(1):13-24. PMC4480226, F1
Automatic matches of the figure's words to Homo sapiens gene names (unchecked): MAVS, TLR3, TRAF3, TBK1, IRF3, PDC, TLR7
Automatic matches of the figure's words to Mus musculus gene names (unchecked): Mavs, Tlr3, Traf3, Ifna, Tbk1, Irf3, Pdc, Tlr7

Caption: (A) HCV-infected hepatocytes form clusters (indicated in green) in the infected liver (), consistent with the cell-to-cell transmission observed in hepatoma cultures (; ). (B) Specific HCV RNA structures are recognized by PKR, RIG-I and TLR3 in cell culture experiments. PKR and RIG-I signals are transmitted via MAVS, and TLR3 signals are transmitted via TRIF. Downstream activation of kinases, IRF-3 dependent induction of IFN-β, and NF-κB-dependent induction of proinflammatory cytokines such as TNF-α and CXCL10 is abrogated in the presence of HCV NS3-4A, which cleaves both MAVS () and TRIF (). The induction of IFNL1 transcription is indicated by a dotted line because this pathway has been demonstrated in other models () and not yet been confirmed for HCV infection. The secreted interferons bind to their respective receptors, which via activation of the Jak-STAT pathway amplifies the IFN response and induces a large set of ISGs (not shown). IRES, internal ribosomal entry site; dsRNA, double-stranded RNA; PKR, RNA-dependent protein kinase R; RIG-I, retinoic acid-inducible gene 1; TLR3, toll-like receptor 3; MAM, mitochondria-associated endoplasmic reticulum membrane; MAVS, mitochondrial antiviral signaling protein; TBK1, TANK-binding kinase 1; TRIF, Toll/IL-1 receptor domain–containing adapter inducing IFN-β; IRF-3, IFN-regulatory factor 3. (C) HCV persists in the presence of ISGs. IFN-β production is blocked in the upper right hepatocytes due to intracellular expression of HCV NS3-4A. Whether individual hepatocytes transiently express IFN-β and potentially IFN-λ1 in response to HCV RNA, e.g. in the context of an abortive intracellular infection or prior to accumulating sufficient NS3-4A as indicated in the upper left hepatocyte is not known at present. Nonparenchymal cells, e.g. Kupffer cells, pDCs and BDCA3+ mDC2s contribute to the production of ISG-inducing IFNs, which via binding to their respective receptors and activation of the Jak–STAT pathway induce ISG mRNA and proteins in HCV-uninfected hepatocytes (lower part of the figure). Although ISG mRNAs are induced in HCV-infected hepatocytes (indicated in green), HCV persists by phosphorylating and activating PKR. PKR blocks cap-dependent translation of host proteins but not IRES-dependent translation of HCV proteins (see text for details). Continuous exposure to IFN-α increases STAT1 expression in NK cells and results in increased pSTAT1-dependent cytotoxicity (CD107a expression and TRAIL production) and decreased pSTAT4-dependent IFN-γ production (see text for details). KC, Kupffer cell; pDC, plasmacytoid dendritic cell; mDC, myeloid dendritic cell; NK, natural killer cell; TRAIL, tumor necrosis factor-related apoptosis-inducing ligand.
